Reaction: H(+) (MNXM1) + sn-glycerol 3-phosphate (MNXM66) + L-serine (MNXM737787) = Glycerophosphoserine (MNXM741693) + H2O (WATER)
Mass and charge balanced.
Compounds:
- H(+) (MNXM1; mnx:PROTON), H, charge 1, SMILES [H+]
- sn-glycerol 3-phosphate (MNXM66; chebi:57597), C3H7O6P, charge -2, SMILES O=P([O-])([O-])OC[C@H](O)CO
- L-serine (MNXM737787; chebi:33384), C3H7NO3, charge 0, SMILES [NH3+][C@@H](CO)C(=O)[O-]
- Glycerophosphoserine (MNXM741693; biggM:g3ps), C6H13NO8P, charge -1, SMILES [NH3+]C(COP(=O)([O-])OCC(O)CO)C(=O)[O-]
- H2O (WATER; mnx:WATER), H2O, charge 0, SMILES [H]O[H]

The same reaction in each source database:
- BiGG: Glycerol 3-phosphate + H+ + L-Serine = Glycerophosphoserine + H2O H2O

Names: Glycerophosphodiester phosphodiesterase (Glycerophosphoserine); glycerophosphodiester phosphodiesterase
EC numbers: 3.1.4.46 (glycerophosphodiester phosphodiesterase)
Source identifiers: BiGG GPDDA3, BiGG GPDDA3_1, BiGG GPDDA3pp
MetaNetX MNXR145117
